RHEA:44752: 2-methoxy-6-polyprenyl-1,4-benzoquinol methylase

Enzyme classification: EC 2.1.1.201, 2-methoxy-6-polyprenyl-1,4-benzoquinol methylase
Equation: 2-methoxy-6-(all-trans-hexaprenyl)benzene-1,4-diol + S-adenosyl-L-methionine = 5-methoxy-2-methyl-3-(all-trans-hexaprenyl)benzene-1,4-diol + S-adenosyl-L-homocysteine + H(+)
Left side:
- 2-methoxy-6-(all-trans-hexaprenyl)benzene-1,4-diol [all-trans-6-methoxy-2-hexaprenylhydroquinone]: CHEBI:61472; formula C37H56O3, charge 0; SMILES COc1cc(O)cc(C/C=C(\C)CC/C=C(\C)CC/C=C(\C)CC/C=C(\C)CC/C=C(\C)CCC=C(C)C)c1O
- S-adenosyl-L-methionine [S-adenosyl-L-methionine zwitterion]: CHEBI:59789; formula C15H23N6O5S, charge 1; SMILES C[S+](CC[C@H]([NH3+])C(=O)[O-])C[C@H]1O[C@@H](n2cnc3c(N)ncnc32)[C@H](O)[C@@H]1O
Right side:
- 5-methoxy-2-methyl-3-(all-trans-hexaprenyl)benzene-1,4-diol [all-trans-5-methoxy-2-methyl-3-hexaprenylhydroquinone]: CHEBI:61473; formula C38H58O3, charge 0; SMILES COc1cc(O)c(C)c(C/C=C(\C)CC/C=C(\C)CC/C=C(\C)CC/C=C(\C)CC/C=C(\C)CCC=C(C)C)c1O
- S-adenosyl-L-homocysteine [S-adenosyl-L-homocysteine zwitterion]: CHEBI:57856; formula C14H20N6O5S, charge 0; SMILES Nc1ncnc2c1ncn2[C@@H]1O[C@H](CSCC[C@H]([NH3+])C(=O)[O-])[C@@H](O)[C@H]1O
- H(+) [hydron]: CHEBI:15378; formula H, charge 1; SMILES [H+]
Reaction SMILES (left to right): COC1=C(O)C(C/C=C(\C)CC/C=C(\C)CC/C=C(\C)CC/C=C(\C)CC/C=C(\C)CCC=C(C)C)=CC(O)=C1.C[S+](CC[C@H]([NH3+])C(=O)[O-])C[C@H]1O[C@@H](N2C=NC3=C2N=CN=C3N)[C@H](O)[C@@H]1O>>COC1=C(O)C(C/C=C(\C)CC/C=C(\C)CC/C=C(\C)CC/C=C(\C)CC/C=C(\C)CCC=C(C)C)=C(C)C(O)=C1.NC1=NC=NC2=C1N=CN2[C@@H]1O[C@H](CSCC[C@H]([NH3+])C(=O)[O-])[C@@H](O)[C@H]1O.[H+]
Status: approved, chemically balanced.
Gene Ontology function: GO:0008425 2-methoxy-6-polyprenyl-1,4-benzoquinol methyltransferase activity
Cross-references: MetaCyc RXN3O-54; KEGG R04990
Specific form of: a 2-methoxy-6-(all-trans-polyprenyl)benzene-1,4-diol + S-adenosyl-L-methionine = a 5-methoxy-2-methyl-3-(all-trans-polyprenyl)benzene-1,4-diol + S-adenosyl-L-homocysteine + H(+) (RHEA:28286)

Enzymes curated in Swiss-Prot (1 proteins, 1 organisms):
- Saccharomyces cerevisiae (strain ATCC 204508 / S288c) (Baker's yeast): COQ5, 2-methoxy-6-polyprenyl-1,4-benzoquinol methylase, mitochondrial (P49017; experimental; PMID:14701817, PMID:9083049)

Literature: PMID:14701817, PMID:25084328
